MNXR133898: phospho-N-acetylmuramoyl-pentapeptide-transferase

Reaction: UMP + Undecaprenyl-diphospho-N-acetylmuramoyl-L-alanyl-D-glutamyl-L-lysyl-D-alanine = all-trans-undecaprenyl phosphate + UDP-N-acetyl-alpha-D-muramoyl-L-alanyl-gamma-D-glutamyl-L-lysyl-D-alanine
Not balanced or not checked.
Compounds:
- UMP (MNXM1104823; chebi:57865), C9H11N2O9P, charge -2, SMILES O=C1C=CN([C@@H]2O[C@H](COP(=O)([O-])[O-])[C@@H](O)[C@H]2O)C(=O)N1
- Undecaprenyl-diphospho-N-acetylmuramoyl-L-alanyl-D-glutamyl-L-lysyl-D-alanine (MNXM169390; sabiorkM:23710)
- all-trans-undecaprenyl phosphate (MNXM1371451; chebi:57654), C55H89O4P, charge -2, SMILES CC(C)=CCC/C(C)=C/CC/C(C)=C/CC/C(C)=C/CC/C(C)=C/CC/C(C)=C/CC/C(C)=C/CC/C(C)=C/CC/C(C)=C/CC/C(C)=C/CC/C(C)=C/COP(=O)([O-])[O-]
- UDP-N-acetyl-alpha-D-muramoyl-L-alanyl-gamma-D-glutamyl-L-lysyl-D-alanine (MNXM91324; chebi:232760), C37H57N8O25P2, charge -3, SMILES CC(=O)N[C@H]1[C@@H](OP(=O)([O-])OP(=O)([O-])OC[C@H]2O[C@@H](N3C=CC(=O)NC3=O)[C@H](O)[C@@H]2O)O[C@H](CO)[C@@H](O)[C@@H]1O[C@H](C)C(=O)N[C@@H](C)C(=O)N[C@H](CCC(=O)N[C@@H](CCCC[NH3+])C(=O)N[C@H](C)C(=O)[O-])C(=O)[O-]
EC numbers: 2.7.8.13 (phospho-N-acetylmuramoyl-pentapeptide-transferase)

The same reaction in each source database:
- SABIO-RK 9672: Undecaprenyl phosphate + UDP-N-acetylmuramoyl-L-alanyl-D-glutamyl-L-lysyl-D-alanine = UMP + Undecaprenyl-diphospho-N-acetylmuramoyl-L-alanyl-D-glutamyl-L-lysyl-D-alanine
